MNXR198435: reaction in the MetaNetX namespace

Reaction: pelargonidin + H2O = (4S)-2,3-dehydroleucopelargonidin
Mass and charge balanced.
Compounds:
- pelargonidin (MNXM1369123; chebi:144777), C15H9O5, charge -1, SMILES [O-]C1=CC2=C([O-])C=C(O)C=C2[O+]=C1C1=CC=C(O)C=C1
- H2O (WATER; mnx:WATER), H2O, charge 0, SMILES [H]O[H]
- (4S)-2,3-dehydroleucopelargonidin (MNXM1372170; chebi:138950), C15H11O6, charge -1, SMILES [O-]C1=C(C2=CC=C(O)C=C2)OC2=CC(O)=CC(O)=C2[C@@H]1O

The same reaction in each source database:
- MetaCyc RXN-18352: (4S)-2,3-dehydroleucopelargonidin + H+ => pelargonidin + H2O
